Nanotechnology-based therapy for prostate cancer
Prostate Cancer Stem Cells and Nanotechnology: A Focus on Wnt Signaling. Wei Qin, et al. Front Pharmacol. 2017;8:153. PMC5368180, FIGURE 1

Schematic illustration of nanotechnology-based therapy for prostate cancer. Prostate cancer epithelial cell (PCEC) targeting nanoparticles are conjugated with antibodies against PCEC surface markers and contain traditional chemotherapeutic drugs. PCSC targeting nanoparticles are conjugated with antibodies against PCSC surface markers and contain self-renewal signaling pathway inhibitors. Combination use of the nanotechnology-based standard chemotherapy and PCSC specific chemotherapy can eradicate the bulk of the tumor cells and PCSCs at the same time, thus may be the most efficacious treatment for prostate cancer.

Possible Homo sapiens genes, matched automatically to the figure's text: CTNNB1, PSCA, CD44
